Type: synthetic organic

Targets:
- P2Y2 receptor [P2RY2] (agonist, full agonist; pEC50 5.7; human; PMID 8564228)
- P2Y6 receptor [P2RY6] (agonist, partial agonist; pEC50 6.1; human; PMID 8670200)

Ligand: 5BrUTP